Pathway: phospholipid metabolism
Organism: Azoarcus olearius

Class: Lipid metabolism

Member: Phosphate acyltransferase, gene plsX (azo1622), UniProt A1K5Y4, EC 2.3.1.274
  a fatty acyl-[ACP] + phosphate = an acyl phosphate + holo-[ACP] [RHEA:42292]
  Location: Cytoplasm
  Evidence for the pathway: by sequence model
